13-cis-Retinol (cpd21201) in ModelSEED biochemistry

formula C20H30O, charge 0, mass 286.0; SMILES CC1=C(/C=C/C(C)=C/C=C/C(C)=C\CO)C(C)(C)CCC1; InChIKey FPIPGXGPPPQFEQ-HWCYFHEPSA-N

Synonyms: (13cis)-retinol; (2Z,4E,6E,8E)-3,7-dimethyl-9-(2,6,6-trimethylcyclohex-1-en-1-yl)nona-2,4,6,8-tetraen-1-ol; Neovitamin A; RETINOL

KEGG C19962; MetaCyc CPD-13550; ChEBI 45479

Formed in:
- H2O + Retinyl ester <=> Fatty acid + 13-cis-Retinol (rxn16667, EC 3.1.1.90)
- H2O + All-trans-Retinyl-Esters <=> 13-cis-Retinol + Fatty-Acids (rxn23013, EC 3.1.1.90)
- H2O + Retinyl ester <=> Carboxylic acid + 13-cis-Retinol (rxn50033)
- Retinol <=> 13-cis-Retinol (rxn53876)
- 11-cis-Retinol <=> 13-cis-Retinol (rxn53877)
Consumed in:
- NAD + 13-cis-Retinol <=> NADH + H+ + (2Z,4E,6E,8E)-3,7-dimethyl-9-(2,6,6-trimethylcyclohex-1-en-1-yl)nona-2,4,6,8-tetraenal (rxn23014, EC 1.1.1.-)
- NADP + 13-cis-Retinol <=> NADPH + H+ + (2Z,4E,6E,8E)-3,7-dimethyl-9-(2,6,6-trimethylcyclohex-1-en-1-yl)nona-2,4,6,8-tetraenal (rxn53788)
- Myristoyl-CoA + 13-cis-Retinol <=> CoA + 13-cis-retinyl tetradecanoate (rxn53861)
- Palmitoyl-CoA + 13-cis-Retinol <=> CoA + 13-cis-retinyl hexadecanoate (rxn53865)